Reaction catalysed:
- (S)-4-amino-5-oxopentanoate = 5-aminolevulinate
Rhea reactions: (S)-4-amino-5-oxopentanoate = 5-aminolevulinate (RHEA:14265)
Cofactors recorded on its proteins: pyridoxal 5'-phosphate (674)
Pathways recorded on its proteins:
- Porphyrin-containing compound metabolism; protoporphyrin-IX biosynthesis; 5-aminolevulinate from L-glutamyl-tRNA(Glu) (674)
- Porphyrin-containing compound metabolism; chlorophyll biosynthesis (63)

- Mannheimia succiniciproducens (strain KCTC 0769BP / MBEL55E): hemL (Q65U43)
- Marinobacter nauticus (strain ATCC 700491 / DSM 11845 / VT8) (Marinobacter aquaeolei): hemL (A1TYG5)
- Marinomonas sp. (strain MWYL1): hemL (A6VUX8)
- Metallosphaera sedula (strain ATCC 51363 / DSM 5348 / JCM 9185 / NBRC 15509 / TH2): hemL (A4YD91)
- Methanobrevibacter smithii (strain ATCC 35061 / DSM 861 / OCM 144 / PS): hemL (A5UML0)
- Methanocaldococcus jannaschii (strain ATCC 43067 / DSM 2661 / JAL-1 / JCM 10045 / NBRC 100440) (Methanococcus jannaschii): hemL (Q58020)
- Methanocella arvoryzae (strain DSM 22066 / NBRC 105507 / MRE50): hemL (Q0W5T3)
- Methanococcoides burtonii (strain DSM 6242 / NBRC 107633 / OCM 468 / ACE-M): hemL (Q12WM7)
- Methanococcus aeolicus (strain ATCC BAA-1280 / DSM 17508 / OCM 812 / Nankai-3): hemL (A6UWB3)
- Methanococcus maripaludis (strain C5 / ATCC BAA-1333): hemL (A4FZY1)
- Methanococcus maripaludis (strain C6 / ATCC BAA-1332): hemL (A9A875)
- Methanococcus maripaludis (strain C7 / ATCC BAA-1331): hemL (A6VIL1)
- Methanococcus maripaludis (strain DSM 14266 / JCM 13030 / NBRC 101832 / S2 / LL): hemL (Q6M0P5)
- Methanococcus vannielii (strain ATCC 35089 / DSM 1224 / JCM 13029 / OCM 148 / SB): hemL (A6URL2)
- Methanocorpusculum labreanum (strain ATCC 43576 / DSM 4855 / Z): hemL (A2SQU3)
- Methanoculleus marisnigri (strain ATCC 35101 / DSM 1498 / JR1): hemL (A3CU65)
- Methanopyrus kandleri (strain AV19 / DSM 6324 / JCM 9639 / NBRC 100938): hemL (Q8TYL6)
- Methanoregula boonei (strain DSM 21154 / JCM 14090 / 6A8): hemL (A7I7P2)
- Methanosarcina acetivorans (strain ATCC 35395 / DSM 2834 / JCM 12185 / C2A): hemL (Q8TT57)
- Methanosarcina barkeri (strain Fusaro / DSM 804): hemL (Q46CH1)
- Methanosarcina mazei (strain ATCC BAA-159 / DSM 3647 / Goe1 / Go1 / JCM 11833 / OCM 88) (Methanosarcina frisia): hemL (Q8PW58)
- Methanosphaera stadtmanae (strain ATCC 43021 / DSM 3091 / JCM 11832 / MCB-3): hemL (Q2NF42)
- Methanosphaerula palustris (strain ATCC BAA-1556 / DSM 19958 / E1-9c): hemL (B8GJJ2)
- Methanospirillum hungatei JF-1 (strain ATCC 27890 / DSM 864 / NBRC 100397 / JF-1): hemL (Q2FTK5)
- Methanothermobacter thermautotrophicus (strain ATCC 29096 / DSM 1053 / JCM 10044 / NBRC 100330 / Delta H) (Methanobacterium thermoautotrophicum): hemL (O26330)
- Methanothrix thermoacetophila (strain DSM 6194 / JCM 14653 / NBRC 101360 / PT) (Methanosaeta thermophila): hemL (A0B885)
- Methylacidiphilum infernorum (isolate V4) (Methylokorus infernorum (strain V4)): hemL (B3DY05)
- Methylibium petroleiphilum (strain ATCC BAA-1232 / LMG 22953 / PM1): hemL (A2SKQ7)
- Methylobacillus flagellatus (strain ATCC 51484 / DSM 6875 / VKM B-1610 / KT): hemL (Q1GXW0)
- Methylococcus capsulatus (strain ATCC 33009 / NCIMB 11132 / Bath): hemL (Q60CV0)
- Microcystis aeruginosa (strain NIES-843 / IAM M-2473): hemL (B0JPW6)
- Moorella thermoacetica (strain ATCC 39073 / JCM 9320): hemL (Q2RJ31)
- Mycobacterium avium (strain 104): hemL (A0QLG2)
- Mycobacterium bovis (strain ATCC BAA-935 / AF2122/97): hemL (P63507)
- Mycobacterium bovis (strain BCG / Pasteur 1173P2): hemL (A1KG00)
- Mycobacterium bovis (strain BCG / Tokyo 172 / ATCC 35737 / TMC 1019): hemL (C1AKK4)
- Mycobacterium leprae (strain Br4923): hemL (B8ZT67)
- Mycobacterium leprae (strain TN): hemL (P46716)
- Mycobacterium marinum (strain ATCC BAA-535 / M): hemL (B2HRL5)
- Mycobacterium sp. (strain JLS): hemL (A3PUB7)
- Mycobacterium sp. (strain KMS): hemL (A1UAR1)
- Mycobacterium sp. (strain MCS): hemL (Q1BE73)
- Mycobacterium tuberculosis (strain ATCC 25177 / H37Ra): hemL (A5TZQ4)
- Mycobacterium tuberculosis (strain ATCC 25618 / H37Rv): hemL (P9WMN9)
- Mycobacterium tuberculosis (strain CDC 1551 / Oshkosh): hemL (P9WMN8)
- Mycobacterium ulcerans (strain Agy99): hemL (A0PLS0)
- Mycobacteroides abscessus (strain ATCC 19977 / DSM 44196 / CCUG 20993 / CIP 104536 / JCM 13569 / NCTC 13031 / TMC 1543 / L948) (Mycobacterium abscessus): hemL (B1MHH1)
- Mycolicibacterium gilvum (strain PYR-GCK) (Mycobacterium gilvum (strain PYR-GCK)): hemL (A4T358)
- Mycolicibacterium paratuberculosis (strain ATCC BAA-968 / K-10) (Mycobacterium paratuberculosis): hemL (Q73SQ3)
- Mycolicibacterium smegmatis (strain ATCC 700084 / mc(2)155) (Mycobacterium smegmatis): hemL (A0QR33)
- Mycolicibacterium vanbaalenii (strain DSM 7251 / JCM 13017 / BCRC 16820 / KCTC 9966 / NRRL B-24157 / PYR-1) (Mycobacterium vanbaalenii): hemL (A1T3F2)
- Myxococcus xanthus (strain DK1622): hemL (Q1DFA7)
- Natranaerobius thermophilus (strain ATCC BAA-1301 / DSM 18059 / JW/NM-WN-LF): hemL (B2A1H4)
- Natronomonas pharaonis (strain ATCC 35678 / DSM 2160 / CIP 103997 / JCM 8858 / NBRC 14720 / NCIMB 2260 / Gabara) (Halobacterium pharaonis): hemL (Q3IT20)
- Nautilia profundicola (strain ATCC BAA-1463 / DSM 18972 / AmH): hemL (B9LA83)
- Neisseria gonorrhoeae (strain ATCC 700825 / FA 1090): hemL (Q5FAH9)
- Neisseria gonorrhoeae (strain NCCP11945): hemL (B4RNX2)
- Neisseria meningitidis serogroup A / serotype 4A (strain DSM 15465 / Z2491): hemL (Q9JW10)
- Neisseria meningitidis serogroup B (strain ATCC BAA-335 / MC58): hemL (Q9JXW0)
- Neisseria meningitidis serogroup C (strain 053442): hemL (A9M1G6)
- Neisseria meningitidis serogroup C / serotype 2a (strain ATCC 700532 / DSM 15464 / FAM18): hemL (A1KS34)
- Nicotiana tabacum (Common tobacco): GSA (P31593)
- Nitratidesulfovibrio vulgaris (strain ATCC 29579 / DSM 644 / CCUG 34227 / NCIMB 8303 / VKM B-1760 / Hildenborough) (Desulfovibrio vulgaris): hemL (Q725I1)
- Nitratidesulfovibrio vulgaris (strain DP4) (Desulfovibrio vulgaris): hemL (A1V9X6)
- Nitratidesulfovibrio vulgaris (strain DSM 19637 / Miyazaki F) (Desulfovibrio vulgaris): hemL (B8DN02)
- Nitratiruptor sp. (strain SB155-2): hemL (A6Q2X6)
- Nitrosococcus oceani (strain ATCC 19707 / BCRC 17464 / JCM 30415 / NCIMB 11848 / C-107): hemL (Q3JDH7)
- Nitrosomonas europaea (strain ATCC 19718 / CIP 103999 / KCTC 2705 / NBRC 14298): hemL (Q82UQ8)
- Nitrosomonas eutropha (strain DSM 101675 / C91 / Nm57): hemL (Q0AFV1)
- Nitrosopumilus maritimus (strain SCM1): hemL (A9A1A0)
- Nitrosospira multiformis (strain ATCC 25196 / NCIMB 11849 / C 71): hemL (Q2Y5Q5)
- Nocardia farcinica (strain IFM 10152): hemL (Q5YP79)
- Nocardioides sp. (strain ATCC BAA-499 / JS614): hemL (A1SE06)
- Nostoc punctiforme (strain ATCC 29133 / PCC 73102): hemL (B2J7M9)
- Nostoc sp. (strain PCC 7120 / SAG 25.82 / UTEX 2576): hemL (Q8YS26)
- Oceanobacillus iheyensis (strain DSM 14371 / CIP 107618 / JCM 11309 / KCTC 3954 / HTE831): hemL1 (Q8CV56), hemL2 (Q8CZE3)
- Oleidesulfovibrio alaskensis (strain ATCC BAA-1058 / DSM 17464 / G20) (Desulfovibrio alaskensis): hemL (Q30WH2)
- Opitutus terrae (strain DSM 11246 / JCM 15787 / PB90-1): hemL (B1ZVF7)
- Oryza sativa subsp. japonica (Rice): GSA (Q6YZE2)
- Paenarthrobacter aurescens (strain TC1): hemL (A1R898)
- Paraburkholderia phymatum (strain DSM 17167 / CIP 108236 / LMG 21445 / STM815) (Burkholderia phymatum): hemL (B2JED5)
- Paraburkholderia phytofirmans (strain DSM 17436 / LMG 22146 / PsJN) (Burkholderia phytofirmans): hemL (B2T6C2)
- Paraburkholderia xenovorans (strain LB400): hemL (Q13V40)
- Paracidovorax citrulli (strain AAC00-1) (Acidovorax citrulli): hemL (A1TKK8)
- Parafrankia sp. (strain EAN1pec): hemL (A8LCD0)
- Parasynechococcus marenigrum (strain WH8102): hemL (Q7U598)
- Pasteurella multocida (strain Pm70): hemL (Q9CNG9)
- Pectobacterium atrosepticum (strain SCRI 1043 / ATCC BAA-672) (Erwinia carotovora subsp. atroseptica): hemL (Q6D1Z0)
- Pectobacterium carotovorum subsp. carotovorum (strain PC1): hemL (C6DC32)
- Pelobacter propionicus (strain DSM 2379 / NBRC 103807 / OttBd1): hemL (A1ASE9)
- Pelodictyon phaeoclathratiforme (strain DSM 5477 / BU-1): hemL (B4SGW1)
- Pelotomaculum thermopropionicum (strain DSM 13744 / JCM 10971 / SI): hemL (A5D3M2)
- Persephonella marina (strain DSM 14350 / EX-H1): hemL (C0QQ98)
- Photobacterium profundum (strain SS9): hemL (Q6LUS3)
- Photorhabdus laumondii subsp. laumondii (strain DSM 15139 / CIP 105565 / TT01) (Photorhabdus luminescens subsp. laumondii): hemL (Q7N845)
- Picosynechococcus sp. (strain ATCC 27264 / PCC 7002 / PR-6) (Agmenellum quadruplicatum): hemL (B1XIT5)
- Picrophilus torridus (strain ATCC 700027 / DSM 9790 / JCM 10055 / NBRC 100828 / KAW 2/3): hemL (Q6L2G9)
- Polaromonas naphthalenivorans (strain CJ2): hemL (A1VSM6)
- Polaromonas sp. (strain JS666 / ATCC BAA-500): hemL (Q12EF7)
- Polynucleobacter asymbioticus (strain DSM 18221 / CIP 109841 / QLW-P1DMWA-1) (Polynucleobacter necessarius subsp. asymbioticus): hemL (A4SVE6)
- Polynucleobacter necessarius subsp. necessarius (strain STIR1): hemL (B1XT79)
- Prochlorococcus marinus (strain AS9601): hemL (A2BPW6)
- Prochlorococcus marinus (strain MIT 9211): hemL (A9BEA5)
- Prochlorococcus marinus (strain MIT 9215): hemL (A8G3J9)
- Prochlorococcus marinus (strain MIT 9301): hemL (A3PBK8)
- Prochlorococcus marinus (strain MIT 9303): hemL (A2C7I7)
- Prochlorococcus marinus (strain MIT 9312): hemL (Q31C50)
- Prochlorococcus marinus (strain MIT 9313): hemL (Q7V677)
- Prochlorococcus marinus (strain MIT 9515): hemL (A2BVE5)
- Prochlorococcus marinus (strain NATL1A): hemL (A2C0U2)
- Prochlorococcus marinus (strain NATL2A): hemL (Q46GT9)
- Prochlorococcus marinus (strain SARG / CCMP1375 / SS120): hemL (Q7VDA1)
- Prochlorococcus marinus subsp. pastoris (strain CCMP1986 / NIES-2087 / MED4): hemL (Q7V2J3)
- Propionibacterium freudenreichii subsp. freudenreichii: hemL (Q06774)
- Prosthecochloris aestuarii (strain DSM 271 / SK 413): hemL (B4S3Q6)
- Proteus mirabilis (strain HI4320): hemL (B4EUE1)
- Protochlamydia amoebophila (strain UWE25): hemL (Q6MAC7)
- Pseudarthrobacter chlorophenolicus (strain ATCC 700700 / DSM 12829 / CIP 107037 / JCM 12360 / KCTC 9906 / NCIMB 13794 / A6) (Arthrobacter chlorophenolicus): hemL (B8HBR2)
- Pseudoalteromonas atlantica (strain T6c / ATCC BAA-1087): hemL (Q15YL3)
- Pseudoalteromonas translucida (strain TAC 125): hemL (Q3IHS1)
- Pseudomonas aeruginosa (strain ATCC 15692 / DSM 22644 / CIP 104116 / JCM 14847 / LMG 12228 / 1C / PRS 101 / PAO1): hemL (P48247)
- Pseudomonas aeruginosa (strain LESB58): hemL (B7V9D9)
- Pseudomonas aeruginosa (strain UCBPP-PA14): hemL (Q02SE5)
- Pseudomonas entomophila (strain DSM 28517 / CCUG 61470 / CECT 7985 / L48): hemL (Q1I4H5)
- Pseudomonas fluorescens (strain ATCC BAA-477 / NRRL B-23932 / Pf-5): hemL (Q4K5I6)
- Pseudomonas fluorescens (strain Pf0-1): hemL (Q3K6C0)
- Pseudomonas fluorescens (strain SBW25): hemL (C3K2K3)
- Pseudomonas paraeruginosa (strain DSM 24068 / PA7) (Pseudomonas aeruginosa (strain PA7)): hemL (A6V0D2)
- Pseudomonas putida (strain ATCC 47054 / DSM 6125 / CFBP 8728 / NCIMB 11950 / KT2440): hemL (Q88DP0)
- Pseudomonas putida (strain ATCC 700007 / DSM 6899 / JCM 31910 / BCRC 17059 / LMG 24140 / F1): hemL (A5W9H0)
- Pseudomonas putida (strain GB-1): hemL (B0KJV9)
- Pseudomonas putida (strain W619): hemL (B1J1Y6)
- Pseudomonas savastanoi pv. phaseolicola (strain 1448A / Race 6) (Pseudomonas syringae pv. phaseolicola (strain 1448A / Race 6)): hemL (Q48DP1)
- Pseudomonas syringae pv. syringae (strain B728a): hemL (Q4ZNA0)
- Pseudomonas syringae pv. tomato (strain ATCC BAA-871 / DC3000): hemL (Q87VY5)
- Psychrobacter arcticus (strain DSM 17307 / VKM B-2377 / 273-4): hemL (Q4FVC4)
- Psychrobacter cryohalolentis (strain ATCC BAA-1226 / DSM 17306 / VKM B-2378 / K5): hemL (Q1QEE8)
- Psychrobacter sp. (strain PRwf-1): hemL (A5WC94)
- Psychromonas ingrahamii (strain DSM 17664 / CCUG 51855 / 37): hemL (A1ST92)
- Pyrobaculum aerophilum (strain ATCC 51768 / DSM 7523 / JCM 9630 / CIP 104966 / NBRC 100827 / IM2): hemL (Q8ZYW1)
- Pyrobaculum arsenaticum (strain DSM 13514 / JCM 11321 / PZ6): hemL (A4WN33)
- Pyrobaculum calidifontis (strain DSM 21063 / JCM 11548 / VA1): hemL (A3MWW7)
- Pyrobaculum islandicum (strain DSM 4184 / JCM 9189 / GEO3): hemL (A1RQR5)
- Pyrobaculum neutrophilum (strain DSM 2338 / JCM 9278 / NBRC 100436 / V24Sta) (Thermoproteus neutrophilus): hemL (B1YBL3)
- Ralstonia nicotianae (strain ATCC BAA-1114 / GMI1000) (Ralstonia solanacearum): hemL (Q8Y1M4)
- Ralstonia pickettii (strain 12J): hemL (B2U6Q7)
- Renibacterium salmoninarum (strain ATCC 33209 / DSM 20767 / JCM 11484 / NBRC 15589 / NCIMB 2235): hemL (A9WPI0)
- Rhodococcus erythropolis (strain PR4 / NBRC 100887): hemL (C0ZUX9)
- Rhodococcus jostii (strain RHA1): hemL (Q0SF42)
- Rhodococcus opacus (strain B4): hemL (C1AZ30)
- Rhodopirellula baltica (strain DSM 10527 / NCIMB 13988 / SH1): hemL (Q7UPM9)
- Rippkaea orientalis (strain PCC 8801 / RF-1) (Cyanothece sp. (strain PCC 8801)): hemL (B7K2I1)
- Roseiflexus castenholzii (strain DSM 13941 / HLO8): hemL (A7NKV1)
- Roseiflexus sp. (strain RS-1): hemL (A5UU40)
- Rubrobacter xylanophilus (strain DSM 9941 / JCM 11954 / NBRC 16129 / PRD-1): hemL (Q1AUK6)
- Ruminiclostridium cellulolyticum (strain ATCC 35319 / DSM 5812 / JCM 6584 / H10) (Clostridium cellulolyticum): hemL (B8I0R1)
- Ruthia magnifica subsp. Calyptogena magnifica: hemL (A1AVQ1)
- Saccharolobus islandicus (strain L.S.2.15 / Lassen #1) (Sulfolobus islandicus): hemL (C3MJ22)
- Saccharolobus islandicus (strain M.14.25 / Kamchatka #1) (Sulfolobus islandicus): hemL (C3MYE0)
- Saccharolobus islandicus (strain M.16.27) (Sulfolobus islandicus): hemL (C3MZR9)
- Saccharolobus islandicus (strain M.16.4 / Kamchatka #3) (Sulfolobus islandicus): hemL (C4KJ00)
- Saccharolobus islandicus (strain Y.G.57.14 / Yellowstone #1) (Sulfolobus islandicus): hemL (C3N842)
- Saccharolobus islandicus (strain Y.N.15.51 / Yellowstone #2) (Sulfolobus islandicus): hemL (C3NF69)
- Saccharolobus solfataricus (strain ATCC 35092 / DSM 1617 / JCM 11322 / P2) (Sulfolobus solfataricus): hemL (Q980U5)
- Saccharophagus degradans (strain 2-40 / ATCC 43961 / DSM 17024): hemL (Q21MJ0)
- Saccharopolyspora erythraea (strain ATCC 11635 / DSM 40517 / JCM 4748 / NBRC 13426 / NCIMB 8594 / NRRL 2338): hemL (A4FPX3)
- Salinibacter ruber (strain DSM 13855 / M31): hemL (Q2S1S3)
- Salinispora arenicola (strain CNS-205): hemL (A8M6S5)
- Salinispora tropica (strain ATCC BAA-916 / DSM 44818 / JCM 13857 / NBRC 105044 / CNB-440): hemL (A4XC73)
- Salmonella agona (strain SL483): hemL (B5F8R5)
- Salmonella arizonae (strain ATCC BAA-731 / CDC346-86 / RSK2980): hemL (A9MPK7)
- Salmonella choleraesuis (strain SC-B67): hemL (Q57T53)
- Salmonella dublin (strain CT_02021853): hemL (B5FJ01)
- Salmonella enteritidis PT4 (strain P125109): hemL (B5R3G6)
- Salmonella gallinarum (strain 287/91 / NCTC 13346): hemL (B5RHE0)
- Salmonella heidelberg (strain SL476): hemL (B4TK30)
- Salmonella newport (strain SL254): hemL (B4SUY4)
- Salmonella paratyphi A (strain AKU_12601): hemL (B5BL82)
- Salmonella paratyphi A (strain ATCC 9150 / SARB42): hemL (Q5PD43)
- Salmonella paratyphi B (strain ATCC BAA-1250 / SPB7): hemL (A9N0P9)
- Salmonella paratyphi C (strain RKS4594): hemL (C0Q5R5)
- Salmonella schwarzengrund (strain CVM19633): hemL (B4TXQ6)
- Salmonella typhi: hemL (Q8Z9B4)
- Salmonella typhimurium (strain LT2 / SGSC1412 / ATCC 700720): hemL (P0CL07)
- Salmonella typhimurium (strain SL1344): hemL (E1W874)
- Serratia proteamaculans (strain 568): hemL (A8G9U7)
- Shewanella amazonensis (strain ATCC BAA-1098 / SB2B): hemL (A1S3U0)
- Shewanella baltica (strain OS155 / ATCC BAA-1091): hemL (A3D1R5)
- Shewanella baltica (strain OS185): hemL (A6WKL6)
- Shewanella baltica (strain OS195): hemL (A9L5J5)
- Shewanella baltica (strain OS223): hemL (B8EBU3)
- Shewanella denitrificans (strain OS217 / ATCC BAA-1090 / DSM 15013): hemL (Q12KC8)
- Shewanella frigidimarina (strain NCIMB 400): hemL (Q07YU5)
- Shewanella halifaxensis (strain HAW-EB4): hemL (B0TIQ0)
- Shewanella loihica (strain ATCC BAA-1088 / PV-4): hemL (A3QBN5)
- Shewanella oneidensis (strain ATCC 700550 / JCM 31522 / CIP 106686 / LMG 19005 / NCIMB 14063 / MR-1): hemL (Q8EHC8)
- Shewanella pealeana (strain ATCC 700345 / ANG-SQ1): hemL (A8H164)
- Shewanella piezotolerans (strain WP3 / JCM 13877): hemL (B8CJG4)
- Shewanella putrefaciens (strain CN-32 / ATCC BAA-453): hemL (A4Y4G4)
- Shewanella sediminis (strain HAW-EB3): hemL (A8FS76)
- Shewanella sp. (strain ANA-3): hemL (A0KZS6)
- Shewanella sp. (strain MR-4): hemL (Q0HG53)
- Shewanella sp. (strain MR-7): hemL (Q0HSE6)
- Shewanella sp. (strain W3-18-1): hemL (A1RMG7)
- Shewanella woodyi (strain ATCC 51908 / MS32): hemL (B1KHF6)
- Shigella boydii serotype 18 (strain CDC 3083-94 / BS512): hemL (B2U2Z9)
- Shigella boydii serotype 4 (strain Sb227): hemL (Q325Y5)
- Shigella dysenteriae serotype 1 (strain Sd197): hemL (Q32JV4)
- Shigella flexneri: hemL (Q821C1)
- Shigella flexneri serotype 5b (strain 8401): hemL (Q0T852)
- Shigella sonnei (strain Ss046): hemL (Q3Z5K3)
- Shouchella clausii (strain KSM-K16) (Alkalihalobacillus clausii): hemL1 (Q5WIE9), hemL2 (Q5WEP8)
- Sodalis glossinidius (strain morsitans): hemL (Q2NVQ0)
- Solanum lycopersicum (Tomato) (Lycopersicon esculentum): Q40147
- Solibacter usitatus (strain Ellin6076): hemL (Q01YQ2)
- Sorangium cellulosum (strain So ce56) (Polyangium cellulosum (strain So ce56)): hemL (A9GDD3)
- Staphylococcus aureus: hemL1 (P0C1P8)
- Staphylococcus aureus (strain COL): hemL1 (Q5HFA5), hemL2 (Q5HER0)
- Staphylococcus aureus (strain JH1): hemL1 (A6U2D5), hemL2 (A6U2W8)
- Staphylococcus aureus (strain JH9): hemL1 (A5ITJ2), hemL2 (A5IU30)
- Staphylococcus aureus (strain MRSA252): hemL1 (Q6GG38), hemL2 (Q6GFJ3)
- Staphylococcus aureus (strain MSSA476): hemL1 (Q6G8Q8), hemL2 (Q6G870)
- Staphylococcus aureus (strain MW2): hemL1 (Q8NW75), hemL2 (Q8NVU6)
- Staphylococcus aureus (strain Mu3 / ATCC 700698): hemL1 (A7X388), hemL2 (A7X3X9)
- Staphylococcus aureus (strain Mu50 / ATCC 700699): hemL1 (P63508), hemL2 (Q99T15)
- Staphylococcus aureus (strain N315): hemL1 (P99096), hemL2 (Q7A4T5)
- Staphylococcus aureus (strain NCTC 8325 / PS 47): hemL1 (Q2FXR4), hemL2 (Q2G283)
- Staphylococcus aureus (strain Newman): hemL1 (A6QHK1), hemL2 (A6QI46)
- Staphylococcus aureus (strain USA300 / TCH1516): hemL1 (A8Z2I8), hemL2 (A8YY36)
- Staphylococcus aureus (strain USA300): hemL1 (Q2FG69), hemL2 (Q2FFN1)
- Staphylococcus aureus (strain bovine RF122 / ET3-1): hemL1 (Q2YTC2), hemL2 (Q2YU22)
- Staphylococcus carnosus (strain TM300): hemL1 (B9DND8), hemL2 (B9DMX3)
- Staphylococcus epidermidis (strain ATCC 12228 / FDA PCI 1200): hemL1 (Q8CNZ1), hemL2 (Q8CRW7)
- Staphylococcus epidermidis (strain ATCC 35984 / DSM 28319 / BCRC 17069 / CCUG 31568 / BM 3577 / RP62A): hemL1 (Q5HNN6), hemL2 (Q5HN71)
- Staphylococcus haemolyticus (strain JCSC1435): hemL1 (Q4L7G9), hemL2 (Q4L706)
- Staphylococcus saprophyticus subsp. saprophyticus (strain ATCC 15305 / DSM 20229 / NCIMB 8711 / NCTC 7292 / S-41): hemL1 (Q49YQ9), hemL2 (Q49Y99)
- Stenotrophomonas maltophilia (strain K279a): hemL (B2FT35)
- Stenotrophomonas maltophilia (strain R551-3): hemL (B4SI23)
- Streptococcus sanguinis (strain SK36): hemL (A3CL81)
- Streptomyces avermitilis (strain ATCC 31267 / DSM 46492 / JCM 5070 / NBRC 14893 / NCIMB 12804 / NRRL 8165 / MA-4680): hemL (Q82E21)
- Streptomyces coelicolor (strain ATCC BAA-471 / A3(2) / M145): hemL (Q9F2S0)
- Streptomyces griseus subsp. griseus (strain JCM 4626 / CBS 651.72 / NBRC 13350 / KCC S-0626 / ISP 5235): hemL (B1VTD1)
- Stutzerimonas stutzeri (strain A1501) (Pseudomonas stutzeri): hemL (A4VQY0)
- Sulfolobus acidocaldarius (strain ATCC 33909 / DSM 639 / JCM 8929 / NBRC 15157 / NCIMB 11770): hemL (Q4JAM7)
- Sulfurihydrogenibium azorense (strain DSM 15241 / OCM 825 / Az-Fu1): hemL (C1DUY4)
- Sulfurihydrogenibium sp. (strain YO3AOP1): hemL (B2V5U0)
- Sulfurimonas denitrificans (strain ATCC 33889 / DSM 1251) (Thiomicrospira denitrificans (strain ATCC 33889 / DSM 1251)): hemL (Q30RJ4)
- Sulfurisphaera tokodaii (strain DSM 16993 / JCM 10545 / NBRC 100140 / 7) (Sulfolobus tokodaii): hemL (Q976H2)
- Sulfurovum sp. (strain NBC37-1): hemL (A6Q9P9)
- Symbiobacterium thermophilum (strain DSM 24528 / JCM 14929 / IAM 14863 / T): hemL (Q67KM3)
- Synechococcus elongatus (strain ATCC 33912 / PCC 7942 / FACHB-805) (Anacystis nidulans R2): hemL (Q31QJ2)
- Synechococcus sp. (strain ATCC 27144 / PCC 6301 / SAUG 1402/1) (Anacystis nidulans): hemL (P24630)
- Synechococcus sp. (strain CC9311): hemL (Q0I8G1)
- Synechococcus sp. (strain CC9605): hemL (Q3ALU9)
- Synechococcus sp. (strain CC9902): hemL (Q3AWP4)
- Synechococcus sp. (strain JA-2-3B'a(2-13)) (Cyanobacteria bacterium Yellowstone B-Prime): hemL (Q2JMP7)
- Synechococcus sp. (strain JA-3-3Ab) (Cyanobacteria bacterium Yellowstone A-Prime): hemL (Q2JS70)
- Synechococcus sp. (strain RCC307): hemL (A5GUJ2)
- Synechococcus sp. (strain WH7803): hemL (A5GMT2)
- Synechocystis sp. (strain ATCC 27184 / PCC 6803 / Kazusa): hemL (Q55665)
- Syntrophobacter fumaroxidans (strain DSM 10017 / MPOB): hemL (A0LIP3)
- Syntrophomonas wolfei subsp. wolfei (strain DSM 2245B / Goettingen): hemL (Q0AZ36)
- Syntrophotalea carbinolica (strain DSM 2380 / NBRC 103641 / GraBd1) (Pelobacter carbinolicus): hemL (Q3A7W5)
- Syntrophus aciditrophicus (strain SB): hemL (Q2LVW6)
- Teredinibacter turnerae (strain ATCC 39867 / T7901): hemL (C6AR33)
- Thermobifida fusca (strain YX): hemL (Q47LB3)
- Thermodesulfovibrio yellowstonii (strain ATCC 51303 / DSM 11347 / YP87): hemL (B5YHH6)
- Thermomicrobium roseum (strain ATCC 27502 / DSM 5159 / P-2): hemL (B9L0Q2)
- Thermoplasma acidophilum (strain ATCC 25905 / DSM 1728 / JCM 9062 / NBRC 15155 / AMRC-C165): hemL (Q9HKM6)
- Thermoplasma volcanium (strain ATCC 51530 / DSM 4299 / JCM 9571 / NBRC 15438 / GSS1): hemL (Q97B25)
- Thermosipho africanus (strain TCF52B): hemL (B7IHH3)
- Thermosipho melanesiensis (strain DSM 12029 / CIP 104789 / BI429): hemL (A6LKX4)
- Thermosynechococcus vestitus (strain NIES-2133 / IAM M-273 / BP-1): hemL (Q8DLK8)
- Thermus thermophilus (strain ATCC 27634 / DSM 579 / HB8): hemL (Q5SJS4)
- Thermus thermophilus (strain ATCC BAA-163 / DSM 7039 / HB27): hemL (Q72K83)
- Thioalkalivibrio sulfidiphilus (strain HL-EbGR7): hemL (B8GLE4)
- Thiobacillus denitrificans (strain ATCC 25259 / T1): hemL (Q3SFU6)
- Tolumonas auensis (strain DSM 9187 / NBRC 110442 / TA 4): hemL (C4LAK4)
- Trichlorobacter lovleyi (strain ATCC BAA-1151 / DSM 17278 / SZ) (Geobacter lovleyi): hemL (B3E9X0)
- Trichodesmium erythraeum (strain IMS101): hemL (Q110Z9)
- Trichormus variabilis (strain ATCC 29413 / PCC 7937) (Anabaena variabilis): hemL (Q3M3B9)
- Tropheryma whipplei (strain TW08/27) (Whipple's bacillus): hemL (Q83H98)
- Tropheryma whipplei (strain Twist) (Whipple's bacillus): hemL (Q83FJ5)
- Verminephrobacter eiseniae (strain EF01-2): hemL (A1WMA0)
- Vesicomyosocius okutanii subsp. Calyptogena okutanii (strain HA): hemL (A5CXH8)
- Vibrio atlanticus (strain LGP32) (Vibrio splendidus (strain Mel32)): hemL (B7VJJ5)
- Vibrio campbellii (strain ATCC BAA-1116): hemL (A7MUU9)
- Vibrio cholerae serotype O1 (strain ATCC 39315 / El Tor Inaba N16961): hemL (Q9KU97)
- Vibrio cholerae serotype O1 (strain ATCC 39541 / Classical Ogawa 395 / O395): hemL (A5F945)
- Vibrio cholerae serotype O1 (strain M66-2): hemL (C3LSN1)
- Vibrio parahaemolyticus serotype O3:K6 (strain RIMD 2210633): hemL (Q87LY3)
- Vibrio vulnificus (strain CMCP6): hemL (Q8DBX8)
- Vibrio vulnificus (strain YJ016): hemL (Q7MHY9)
- Wigglesworthia glossinidia brevipalpis: hemL (Q8D3C8)
- Wolinella succinogenes (strain ATCC 29543 / DSM 1740 / CCUG 13145 / JCM 31913 / LMG 7466 / NCTC 11488 / FDC 602W) (Vibrio succinogenes): hemL (Q7M847)
- Xanthomonas campestris pv. campestris (strain 8004): hemL (Q4UYA7)
- Xanthomonas campestris pv. campestris (strain ATCC 33913 / DSM 3586 / NCPPB 528 / LMG 568 / P 25): hemL (Q8P5R4)
- Xanthomonas campestris pv. campestris (strain B100): hemL (B0RP74)
- Xanthomonas citri pv. citri (strain 306): hemL (Q8PH40)
- Xanthomonas euvesicatoria pv. vesicatoria (strain 85-10) (Xanthomonas campestris pv. vesicatoria): hemL (Q3BPP7)
- Xanthomonas oryzae pv. oryzae (strain KACC10331 / KXO85): hemL (Q5H3I5)
- Xanthomonas oryzae pv. oryzae (strain MAFF 311018): hemL (Q2P6E4)
- Xanthomonas oryzae pv. oryzae (strain PXO99A): hemL (B2SKS0)
- Xanthomonas phaseoli pv. phaseoli (Xanthomonas campestris pv. phaseoli): hemL (Q06741)
- Xylella fastidiosa (strain 9a5c): hemL (Q9PB43)
- Xylella fastidiosa (strain M12): hemL (B0U328)
- Xylella fastidiosa (strain M23): hemL (B2I6C2)
- Xylella fastidiosa (strain Temecula1 / ATCC 700964): hemL (Q87BW3)
- Yersinia enterocolitica serotype O:8 / biotype 1B (strain NCTC 13174 / 8081): hemL (A1JJQ1)
- Yersinia pestis: hemL (Q8ZBL9)
- Yersinia pestis (strain Pestoides F): hemL (A4TPW6)
- Yersinia pestis bv. Antiqua (strain Angola): hemL (A9R1E6)
- Yersinia pestis bv. Antiqua (strain Antiqua): hemL (Q1C3X1)
- Yersinia pestis bv. Antiqua (strain Nepal516): hemL (Q1CLU7)
- Yersinia pseudotuberculosis serotype I (strain IP32953): hemL (Q66EF1)
- Yersinia pseudotuberculosis serotype IB (strain PB1/+): hemL (B2K547)
- Yersinia pseudotuberculosis serotype O:1b (strain IP 31758): hemL (A7FM09)
- Yersinia pseudotuberculosis serotype O:3 (strain YPIII): hemL (B1JK22)

This is EC 5.4.3.8, glutamate-1-semialdehyde 2,1-aminomutase.
Other names: glutamate-1-semialdehyde aminotransferase
Class: Isomerases (EC 5.-.-.-) > Intramolecular transferases (EC 5.4.-.-) > Transferring amino groups (EC 5.4.3.-) (part 2 of 2)
